# H2O (part 4 of 15)
KEGG compound C00001

## Reactions
- 1,2-Diacyl-3-beta-D-galactosyl-sn-glycerol + 2 H2O <=> 3-beta-D-Galactosyl-sn-glycerol + 2 Carboxylate (R03467, EC 3.1.1.26)
- 1-Acyl-2-oleoyl-sn-glycero-3-phosphocholine + Oxygen + NADH + H+ <=> 1-Acyl-2-[(S)-12-hydroxyoleoyl]-sn-glycero-3-phosphocholine + NAD+ + H2O (R03476)
- N-Acetyl-D-glucosaminylphosphatidylinositol + H2O <=> 6-(alpha-D-Glucosaminyl)-1-phosphatidyl-1D-myo-inositol + Acetate (R03482, EC 3.5.1.89)
- Lactosylceramide + N-Acetylneuraminate <=> GM3 + H2O (R03491, EC 3.2.1.18)
- GA2 + H2O <=> Lactosylceramide + N-Acetyl-D-galactosamine (R03492, EC 3.2.1.52)
- 3-Hydroxy-3-(4-methylpent-3-en-1-yl)glutaryl-CoA <=> 3-(4-Methylpent-3-en-1-yl)pent-2-enedioyl-CoA + H2O (R03493, EC 4.2.1.57)
- 1-Guanidino-1-deoxy-scyllo-inositol 4-phosphate + H2O <=> 1-Guanidino-1-deoxy-scyllo-inositol + Orthophosphate (R03496, EC 3.1.3.40)
- 3alpha,7alpha,12alpha-Trihydroxy-5beta-cholestan-26-al + NAD+ + H2O <=> 3alpha,7alpha,12alpha-Trihydroxy-5beta-cholestanoate + NADH + H+ (R03506)
- 3alpha,7alpha,12alpha,26-Tetrahydroxy-5beta-cholestane + Oxygen + 2 H+ + 2 Reduced adrenal ferredoxin <=> 3alpha,7alpha,12alpha-Trihydroxy-5beta-cholestan-26-al + 2 H2O + 2 Oxidized adrenal ferredoxin (R03507, EC 1.14.15.15)
- 1-(2-Carboxyphenylamino)-1-deoxy-D-ribulose 5-phosphate <=> Indoleglycerol phosphate + CO2 + H2O (R03508, EC 4.1.1.48)
- Phylloquinone + Reduced acceptor + Oxygen <=> Vitamin K1 epoxide + Acceptor + H2O (R03510, EC 1.14.99.20)
- Phylloquinone + Oxidized dithiothreitol + H2O <=> Vitamin K1 epoxide + Dithiothreitol (R03511, EC 1.17.4.4)
- [3-Methyl-2-oxobutanoate dehydrogenase (2-methylpropanoyl-transferring)] phosphate + H2O <=> [3-Methyl-2-oxobutanoate dehydrogenase (2-methylpropanoyl-transferring)] + Orthophosphate (R03515, EC 3.1.3.52)
- 4-Deoxy-beta-D-gluc-4-enuronosyl-(1,3)-N-acetyl-D-galactosamine 4-sulfate + H2O <=> 4-Deoxy-beta-D-gluc-4-enuronosyl-(1,3)-N-acetyl-D-galactosamine + Sulfate (R03517, EC 3.1.6.9)
- 4-Deoxy-beta-D-gluc-4-enuronosyl-(1,3)-N-acetyl-D-galactosamine 6-sulfate + H2O <=> 4-Deoxy-beta-D-gluc-4-enuronosyl-(1,3)-N-acetyl-D-galactosamine + Sulfate (R03518, EC 3.1.6.10)
- Prostaglandin I2 + H2O <=> 6-Keto-prostaglandin F1alpha (R03521)
- Bromochloromethane + H2O <=> Formaldehyde + Bromide + Cl- + 2 H+ (R03523, EC 3.8.1.5)
- beta-D-Glucoside + H2O <=> D-Glucose + ROH (R03527, EC 3.2.1.21)
- L-Cysteine-S-conjugate + H2O <=> Aryl thiol + Ammonia + Pyruvate (R03528, EC 4.4.1.13)
- dITP + H2O <=> 2'-Deoxyinosine 5'-phosphate + Diphosphate (R03531, EC 3.6.1.66)
- Reduced acceptor + Hydrogen peroxide <=> Acceptor + 2 H2O (R03532, EC 1.11.1.21, 1.11.1.7)
- PQQH2 + Propynoate <=> 2-Propynal + PQQ + H2O (R03535, EC 1.2.5.2)
- 2',3'-Cyclic AMP + H2O <=> 3'-AMP (R03537, EC 3.1.4.16)
- 2',3'-Cyclic UMP + H2O <=> 3'-UMP (R03538, EC 3.1.4.16)
- Maleic acid + Ammonia <=> Maleamate + H2O (R03540, EC 3.5.1.107)
- Prenyl diphosphate + H2O <=> Prenol + Diphosphate (R03541, EC 3.1.7.1)
- alpha-Aminopropiononitrile + 2 H2O <=> Alanine + Ammonia (R03542, EC 3.5.5.1)
- Gallate + Oxygen <=> 2-Pyrone-4,6-dicarboxylate + H2O (R03549, EC 1.13.11.3)
- Gallate + Methanol <=> 3-O-Methylgallate + H2O (R03551)
- Loganin + [Reduced NADPH---hemoprotein reductase] + Oxygen <=> Secologanin + [Oxidized NADPH---hemoprotein reductase] + 2 H2O (R03555, EC 1.14.19.62)
- Deoxyloganin + [Reduced NADPH---hemoprotein reductase] + Oxygen <=> Loganin + [Oxidized NADPH---hemoprotein reductase] + H2O (R03556, EC 1.14.14.85)
- Toluene + Oxygen + NADH + H+ <=> o-Cresol + NAD+ + H2O (R03560, EC 1.14.13.243)
- Toluene + Oxygen + NADPH + H+ <=> 3-Cresol + NADP+ + H2O (R03562, EC 1.14.13.-)
- Atropine + H2O <=> Tropine + Tropate (R03563, EC 3.1.1.10)
- Tropate + Tropine <=> L-Hyoscyamine + H2O (R03564)
- 3-Cresol + Oxygen + NADPH + H+ <=> 2,3-Dihydroxytoluene + NADP+ + H2O (R03566, EC 1.14.13.7)
- 4-Cresol + Oxygen + NADPH + H+ <=> 4-Methylcatechol + NADP+ + H2O (R03568, EC 1.14.13.7)
- ADP-sugar + H2O <=> AMP + alpha-D-Aldose 1-phosphate (R03570, EC 3.6.1.21)
- Chloric acid + Reduced acceptor <=> Chlorous acid + Acceptor + H2O (R03575, EC 1.97.1.1)
- N-Feruloylglycine + H2O <=> Ferulate + Glycine (R03579, EC 3.5.1.71)
- Eriodictyol + 2-Oxoglutarate + Oxygen <=> Luteolin + Succinate + CO2 + H2O (R03590, EC 1.14.20.5)
- Ricinine + 2 H2O <=> 3-Carboxy-4-methoxy-N-methyl-2-pyridone + Ammonia (R03593, EC 3.5.5.2)
- ATP + Hydrogen selenide + H2O <=> AMP + Selenophosphoric acid + Orthophosphate (R03595, EC 2.7.9.3)
- Hydrogen selenide + 3 NADP+ + 3 H2O <=> Selenite + 3 NADPH + 5 H+ (R03596, EC 1.8.1.9)
- Hydrogen selenide + 3 Acceptor + 3 H2O <=> Selenite + 3 Reduced acceptor + 2 H+ (R03597, EC 1.8.99.-)
- Hydrogen selenide + 6 Oxidized ferredoxin + 3 H2O <=> Selenite + 6 Reduced ferredoxin + 8 H+ (R03600, EC 1.8.7.1)
- Syringin + H2O <=> Sinapyl alcohol + D-Glucose (R03604, EC 3.2.1.126)
- o-Cresol + Oxygen + NADH + H+ <=> 2,3-Dihydroxytoluene + NAD+ + H2O (R03608, EC 1.14.13.243)
- Calcidiol + 2 Reduced adrenal ferredoxin + 2 H+ + Oxygen <=> Calcitriol + Oxidized adrenal ferredoxin + H2O (R03610, EC 1.14.15.18)
- Calcidiol + [Oxidized NADPH---hemoprotein reductase] + H2O <=> Vitamin D3 + [Reduced NADPH---hemoprotein reductase] + Oxygen (R03611, EC 1.14.14.24)
- Cetraxate benzyl ester + H2O <=> Cetraxate + Benzyl alcohol (R03612, EC 3.1.1.70)
- Flavonoid + [Reduced NADPH---hemoprotein reductase] + Oxygen <=> 3'-Hydroxyflavonoid + [Oxidized NADPH---hemoprotein reductase] + H2O (R03615, EC 1.14.14.82)
- 3-beta-D-Galactosyl-sn-glycerol + H2O <=> Galactose + Glycerol (R03616, EC 3.2.1.-)
- Galactosylceramide + H2O <=> D-Galactose + N-Acylsphingosine (R03617, EC 3.2.1.46, 3.2.1.62)
- alpha-D-Galactosyl-(1->4)-beta-D-galactosyl-(1->4)-beta-D-glucosyl-(1<->1)-ceramide + H2O <=> D-Galactose + Lactosylceramide (R03618, EC 3.2.1.22, 3.2.1.47)
- N-Methylhexanamide + H2O <=> Hexanoic acid + Methylamine (R03620, EC 3.5.1.39)
- Kievitone hydrate <=> Kievitone + H2O (R03622, EC 4.2.1.95)
- Limonoate D-ring-lactone + H2O <=> Limonoate (R03624, EC 3.1.1.36)
- Melatonin + [Reduced NADPH---hemoprotein reductase] + Oxygen <=> 6-Hydroxymelatonin + [Oxidized NADPH---hemoprotein reductase] + H2O (R03629, EC 1.14.14.1)
- Stachyose + H2O <=> Raffinose + D-Galactose (R03634, EC 3.2.1.22)
- Stachyose + H2O <=> D-Gal alpha 1->6D-Gal alpha 1->6D-Glucose + D-Fructose (R03635, EC 3.2.1.26)
- Taxifolin + Oxygen + NADH + H+ <=> 2,3-Dihydrogossypetin + NAD+ + H2O (R03637, EC 1.14.13.19)
- Taxifolin + Oxygen + NADPH + H+ <=> 2,3-Dihydrogossypetin + NADP+ + H2O (R03638, EC 1.14.13.19)
- Taxifolin + [Reduced NADPH---hemoprotein reductase] + Oxygen <=> Dihydromyricetin + [Oxidized NADPH---hemoprotein reductase] + H2O (R03639, EC 1.14.14.81)
- Testololactone + H2O <=> Testolate (R03641, EC 3.1.1.37)
- Vicianose + Mandelonitrile <=> Vicianin + H2O (R03642, EC 3.2.1.119)
- Vitamin K + Oxidized dithiothreitol + H2O <=> Vitamin K epoxide + Dithiothreitol (R03645, EC 1.17.4.4)
- D-Fuconate <=> 2-Dehydro-3-deoxy-D-fuconate + H2O (R03671, EC 4.2.1.67)
- 5alpha-Ergosta-7,22-diene-3beta,5-diol <=> Ergosterol + H2O (R03675, EC 4.2.1.62)
- Bis-D-fructose 2',1:2,1'-dianhydride + H2O <=> Inulobiose (R03685, EC 4.2.1.179)
- 2-Quinolinecarboxylic acid + Acceptor + H2O <=> 4-Hydroxy-2-quinolinecarboxylic acid + Reduced acceptor (R03687, EC 1.3.99.18)
- L-Fuconate <=> 2-Dehydro-3-deoxy-L-fuconate + H2O (R03688, EC 4.2.1.68)
- Dihydrocoumarin + H2O <=> 3-(2-Hydroxyphenyl)propanoate (R03692, EC 3.1.1.35)
- (S)-2-Methylmalate <=> Mesaconate + H2O (R03693, EC 4.2.1.34)
- Mesaconate + H2O <=> L-threo-3-Methylmalate (R03694)
- Mesaconate + CoA <=> 2-Methylfumaryl-CoA + H2O (R03695)
- Morphine + [Oxidized NADPH---hemoprotein reductase] + Formaldehyde + H2O <=> Codeine + [Reduced NADPH---hemoprotein reductase] + Oxygen (R03697, EC 1.14.14.1)
- Triacetate lactone + H2O <=> Triacetate (R03702, EC 3.1.1.38)
- Raucaffricine + H2O <=> Vomilenine + D-Glucose (R03703, EC 3.2.1.125)
- gamma-Butyrolactone + H2O <=> 4-Hydroxyacid (R03708, EC 3.1.1.25)
- Actinomycin + H2O <=> Actinomycinic monolactone (R03711, EC 3.1.1.39)
- Albendazole + Oxygen + NADPH + H+ <=> Albendazole S-oxide + NADP+ + H2O (R03712, EC 1.14.13.32)
- Octadecanal + Oxygen + 2 NADPH + 2 H+ <=> Heptadecane + Formate + H2O + 2 NADP+ (R03728, EC 4.1.99.5)
- (2S)-2-{[1-(R)-Carboxyethyl]amino}pentanoate + NAD+ + H2O <=> L-Norvaline + Pyruvate + NADH + H+ (R03732, EC 1.5.1.28)
- (2S,3S)-2-Hydroxytridecane-1,2,3-tricarboxylate + CoA <=> Lauroyl-CoA + H2O + Oxaloacetate (R03735, EC 2.3.3.2)
- (6S)-Hydroxyhyoscyamine + 2-Oxoglutarate + Oxygen <=> Scopolamine + Succinate + CO2 + H2O (R03737, EC 1.14.20.13)
- 3-alpha(S)-Strictosidine + H2O <=> Tryptamine + Secologanin (R03738, EC 3.5.99.13)
- Stipitatonate + H2O <=> Stipitatate + CO2 (R03739, EC 4.1.1.60)
- Protoaphin aglucone <=> Xanthoaphin + H2O (R03742, EC 4.2.1.73)
- beta-Lactam + H2O <=> Substituted beta-amino acid (R03743, EC 3.5.2.6)
- epsilon-Caprolactone + H2O <=> 6-Hydroxyhexanoic acid (R03751, EC 3.1.1.17, 3.1.1.83)
- L-Rhamnono-1,4-lactone + H2O <=> L-Rhamnonate (R03772, EC 3.1.1.65)
- L-Rhamnonate <=> 2-Dehydro-3-deoxy-L-rhamnonate + H2O (R03774, EC 4.2.1.90)
- Nonane-4,6-dione + H2O <=> Pentan-2-one + Butanoic acid (R03781, EC 3.7.1.7)
- Pregnenolone + [Reduced NADPH---hemoprotein reductase] + Oxygen <=> 17alpha-Hydroxypregnenolone + [Oxidized NADPH---hemoprotein reductase] + H2O (R03783, EC 1.14.14.19)
- Pregnenolone + [Reduced NADPH---hemoprotein reductase] + Oxygen <=> 21-Hydroxypregnenolone + [Oxidized NADPH---hemoprotein reductase] + H2O (R03784, EC 1.14.14.16)
- Blasticidin S + H2O <=> Deaminohydroxyblasticidin S + Ammonia (R03800, EC 3.5.4.23)
- Cellotetraose + H2O <=> Cellotriose + D-Glucose (R03801, EC 3.2.1.74)
- Cellopentaose + H2O <=> Cellotetraose + D-Glucose (R03802, EC 3.2.1.74)
- Deoxylimonate + H2O <=> Deoxylimononic acid D-ring-lactone (R03803, EC 3.1.1.46)
- Monoamide of dicarboxylate + H2O <=> Dicarboxylate + Ammonia (R03804, EC 3.5.1.3)
- Gibberellin A44 diacid + 2-Oxoglutarate + Oxygen <=> Gibberellin A19 + Succinate + CO2 + H2O (R03806, EC 1.14.11.12)
- Gibberellin A19 + 2 2-Oxoglutarate + 2 Oxygen <=> Gibberellin A20 + 3 CO2 + 2 Succinate + H2O (R03807, EC 1.14.11.12)
- 2,5-Dioxopiperazine + H2O <=> Glycylglycine (R03810, EC 3.5.2.13)
- Linoleoyl-CoA + 2 Ferrocytochrome b5 + Oxygen + 2 H+ <=> gamma-Linolenoyl-CoA + 2 Ferricytochrome b5 + 2 H2O (R03814, EC 1.14.19.3)
- Reduced putidaredoxin + (+)-Camphor + Oxygen <=> (+)-exo-5-Hydroxycamphor + Oxidized putidaredoxin + H2O (R03818, EC 1.14.15.1)
- 3-alpha(S)-Strictosidine + H2O <=> Strictosidine aglycone + D-Glucose (R03820, EC 3.2.1.105)
- dTDP-galactose + H2O + 2 NAD+ <=> dTDP-D-galacturonate + 2 NADH + 2 H+ (R03826, EC 1.1.1.186)
- (S)-2-Haloacid + H2O <=> (R)-2-Hydroxyacid + Halide (R03830, EC 3.8.1.10, 3.8.1.2)
- (S)-Reticuline + [Reduced NADPH---hemoprotein reductase] + Oxygen <=> 1,2-Dehydroreticuline + [Oxidized NADPH---hemoprotein reductase] + 2 H2O (R03833, EC 1.14.19.54)
- (S)-Scoulerine + [Reduced NADPH---hemoprotein reductase] + Oxygen <=> (S)-Cheilanthifoline + [Oxidized NADPH---hemoprotein reductase] + 2 H2O (R03834, EC 1.14.19.65)
- (S)-cis-N-Methylcanadine + [Reduced NADPH---hemoprotein reductase] + Oxygen <=> Allocryptopine + [Oxidized NADPH---hemoprotein reductase] + H2O (R03842, EC 1.14.14.97)
- 11beta-Hydroxyprogesterone + [Reduced NADPH---hemoprotein reductase] + Oxygen <=> Corticosterone + [Oxidized NADPH---hemoprotein reductase] + H2O (R03849, EC 1.14.14.16)
- 11-Deoxycorticosterone + 2 Reduced ferredoxin + Oxygen + 2 H+ <=> Corticosterone + 2 Oxidized ferredoxin + H2O (R03851, EC 1.14.15.4)
- (3S,4S)-3-Hydroxytetradecane-1,3,4-tricarboxylate + CoA <=> Lauroyl-CoA + H2O + 2-Oxoglutarate (R03859, EC 2.3.3.4)
- Leukotriene B4 + [Reduced NADPH---hemoprotein reductase] + Oxygen <=> 20-OH-Leukotriene B4 + [Oxidized NADPH---hemoprotein reductase] + H2O (R03866, EC 1.14.14.94)
- (S)-Methylmalonate semialdehyde + NAD+ + H2O <=> Methylmalonate + NADH + H+ (R03869, EC 1.2.1.3)
- 5-Methylbarbiturate + 2 H2O <=> Methylmalonate + Urea (R03870, EC 3.5.2.1)
- Methylmalonate + Hydrogen peroxide <=> (S)-Methylmalonate semialdehyde + Oxygen + H2O (R03871, EC 1.2.3.1)
- ATP + Protoporphyrin + Magnesium cation + H2O <=> ADP + Orthophosphate + Magnesium protoporphyrin + 2 H+ (R03877, EC 6.6.1.1)
- Thromboxane A2 + H2O <=> Thromboxane B2 (R03878)
- 1-Methyladenosine + H2O <=> 1-Methyladenine + D-Ribose (R03885, EC 3.2.2.13)
- 2-Aminomuconate + H2O <=> gamma-Oxalocrotonate + Ammonia (R03887, EC 3.5.99.5)
- 2-Aminomuconate semialdehyde + NAD+ + H2O <=> 2-Aminomuconate + H+ + NADH (R03889, EC 1.2.1.32)
- cis-4-Carboxymethylenebut-2-en-4-olide + H2O <=> 2-Maleylacetate (R03893, EC 3.1.1.45)
- (R)-2-Methylmalate <=> 2-Methylmaleate + H2O (R03896, EC 4.2.1.35)
- 2-Methylmaleate + H2O <=> D-threo-3-Methylmalate (R03897)
- 2-Methylmaleate + H2O <=> D-erythro-3-Methylmalate (R03898, EC 4.2.1.35)
- N1-Acetylspermine + Oxygen + H2O <=> Spermidine + 3-Acetamidopropanal + Hydrogen peroxide (R03899, EC 1.5.3.13, 1.5.3.17)
- Glutaminyl-tRNA + L-Glutamate + Orthophosphate + ADP <=> L-Glutamyl-tRNA(Gln) + L-Glutamine + ATP + H2O (R03905, EC 6.3.5.7)
- Glycyrrhizinate + H2O <=> 1,2-beta-D-Glucuronosyl-D-glucuronate + Glycyrrhetinate (R03906, EC 3.2.1.128)
- Latia luciferin + Reduced acceptor + 2 Oxygen <=> Oxidized Latia luciferin + hn + Formate + Acceptor + CO2 + H2O (R03907, EC 1.14.99.21)
- Monocarboxylic acid amide + H2O <=> Carboxylate + Ammonia (R03909, EC 3.5.1.4)
- [Peptide]-glycine + 2 Ascorbate + Oxygen <=> [Peptide]-(2S)-2-hydroxyglycine + 2 Monodehydroascorbate + H2O (R03912, EC 1.14.17.3)
- R-S-Glutathione + H2O <=> R-S-Cysteinylglycine + L-Glutamate (R03916, EC 2.3.2.2)
- Sucrose 6-phosphate + H2O <=> D-Fructose + D-Glucose 6-phosphate (R03921, EC 3.2.1.26)
- Pantothenate + 2 Reduced acceptor <=> Pantothenol + 2 Acceptor + H2O (R03927)
- 2',3'-Cyclic CMP + H2O <=> 3'-CMP (R03929, EC 3.1.4.16)
- 20alpha,22beta-Dihydroxycholesterol + Oxygen + 2 Reduced adrenal ferredoxin + 2 H+ <=> 4-Methylpentanal + Pregnenolone + 2 H2O + 2 Oxidized adrenal ferredoxin (R03933, EC 1.14.15.6)
- beta-Alanyl-L-arginine + H2O <=> beta-Alanine + Amino acid(Arg-) (R03935, EC 3.4.13.4)
- L-Formylkynurenine + H2O <=> Formylanthranilate + L-Alanine (R03936, EC 3.7.1.3)
- Glutaconyl-1-CoA + H2O <=> 2-Hydroxyglutaryl-CoA (R03937, EC 4.2.1.-)
- 3-Iodo-L-tyrosine + 3,5-Diiodo-L-tyrosine + Hydrogen peroxide <=> Triiodothyronine + Dehydroalanine + 2 H2O (R03953, EC 1.11.1.8)
- Xanthurenic acid + H2O <=> 4-(2-Amino-3-hydroxyphenyl)-2,4-dioxobutanoate (R03954, EC 2.6.1.63, 2.6.1.7)
- 2-Hydroxybiphenyl + Oxygen + NADH + H+ <=> Biphenyl-2,3-diol + NAD+ + H2O (R03964, EC 1.14.13.44)
- alpha-Isopropylmalate <=> 2-Isopropylmaleate + H2O (R03968, EC 4.2.1.33)
- 3-(ADP)-2-phosphoglycerate + H2O <=> 3-(ADP)-glycerate + Orthophosphate (R03969, EC 3.1.3.28)
- 3-Cyano-L-alanine + L-Glutamate <=> gamma-Glutamyl-beta-cyanoalanine + H2O (R03970, EC 2.3.2.2)
- 3-Aminopropiononitrile + L-Glutamate <=> gamma-Glutamyl-beta-aminopropiononitrile + H2O (R03971, EC 2.3.2.2)
- Chenodeoxycholate + CoA <=> Chenodeoxycholoyl-CoA + H2O (R03974, EC 3.1.2.27)
- Glycochenodeoxycholate + H2O <=> Chenodeoxycholate + Glycine (R03975, EC 3.5.1.24)
- Taurochenodeoxycholate + H2O <=> Chenodeoxycholate + Taurine (R03977, EC 3.5.1.24, 3.5.1.74)
- Chenodeoxycholate + FADH2 <=> Lithocholic acid + FAD + H2O (R03978)
- Aryl dialkyl phosphate + H2O <=> Dialkyl phosphate + Phenol (R03979, EC 3.1.8.1)
- Estrone 3-sulfate + H2O <=> Sulfate + Estrone (R03980, EC 3.1.6.1)
- Pentachlorophenol + Oxygen + NADPH + H+ <=> Chloranil + Cl- + NADP+ + H2O (R03982, EC 1.14.13.50)
- Pyrimidodiazepine + Glutathione disulfide + H2O <=> 6-Pyruvoyltetrahydropterin + 2 Glutathione (R03984, EC 1.5.4.1)
- UDP-sugar + H2O <=> UMP + alpha-D-Aldose 1-phosphate (R03986, EC 3.6.1.45)
- [Pyruvate kinase] phosphate + H2O <=> [Pyruvate kinase] + Orthophosphate (R03993, EC 3.1.3.49)
- (R)-2-Methylmalate + CO2 <=> Parapyruvate + H2O (R03995)
- 2,4-Dichlorophenol + Oxygen + NADPH + H+ <=> 3,5-Dichlorocatechol + NADP+ + H2O (R03997, EC 1.14.13.20)
- Anthraniloyl-CoA + Oxygen + 2 NADH + 2 H+ <=> 2-Amino-5-oxocyclohex-1-enecarbonyl-CoA + H2O + 2 NAD+ (R03998, EC 1.14.13.40)
- Anthraniloyl-CoA + Oxygen + 2 NADPH + 2 H+ <=> 2-Amino-5-oxocyclohex-1-enecarbonyl-CoA + H2O + 2 NADP+ (R03999, EC 1.14.13.40)
- (2R,3S)-3-Isopropylmalate <=> 2-Isopropylmaleate + H2O (R04001, EC 4.2.1.33)
- 4-Hydroxycinnamyl alcohol 4-D-glucoside + H2O <=> 4-Coumaryl alcohol + D-Glucose (R04006, EC 3.2.1.126)
- Dodecanoyl-[acyl-carrier protein] + H2O <=> Acyl-carrier protein + Dodecanoic acid (R04014, EC 3.1.2.14, 3.1.2.21)
- Galactosylceramide + N-Acetylneuraminate <=> GM4 + H2O (R04018, EC 3.2.1.18)
- Digalactosylceramide + H2O <=> Galactosylceramide + D-Galactose (R04019, EC 3.2.1.22)
- (Indol-3-yl)acetamide <=> 3-Indoleacetonitrile + H2O (R04020, EC 4.2.1.84)
- N-Acetylputrescine + H2O + Oxygen <=> N4-Acetylaminobutanal + Ammonia + Hydrogen peroxide (R04025, EC 1.4.3.4)
- N-Formiminoglycine <=> Imidazolone + H2O (R04026, EC 3.5.2.-)
- 2-Succinylbenzoate + H2O <=> (1R,6R)-6-Hydroxy-2-succinylcyclohexa-2,4-diene-1-carboxylate (R04031, EC 4.2.1.113)
- Phosphatidylserine + H2O <=> 2-Acyl-sn-glycero-3-phosphoserine + Fatty acid (R04034, EC 3.1.1.111, 3.1.1.32)
- 1-(5-Phospho-D-ribosyl)-ATP + H2O <=> Phosphoribosyl-AMP + Diphosphate (R04035, EC 3.6.1.31)
- Phosphoribosyl-AMP + H2O <=> 5-(5-Phospho-D-ribosylaminoformimino)-1-(5-phosphoribosyl)-imidazole-4-carboxamide (R04037, EC 3.5.4.19)
- 1-Alkyl-2-acetyl-sn-glycerol + H2O <=> 1-Alkyl-sn-glycerol + Acetate (R04043, EC 3.1.1.71)
- 2-Acetamidofluorene + NAD+ + H2O <=> N-Hydroxy-2-acetamidofluorene + NADH + H+ (R04046, EC 1.7.1.12)
- 2-Acetamidofluorene + NADP+ + H2O <=> N-Hydroxy-2-acetamidofluorene + NADPH + H+ (R04047, EC 1.7.1.12)
- 4-Acetamidobutanoyl-CoA + H2O <=> Acetate + 4-Aminobutanoyl-CoA (R04056, EC 3.5.1.51)
- Anhydrotetracycline + Oxygen + NADPH + H+ <=> 5a,11a-Dehydrotetracycline + NADP+ + H2O (R04060, EC 1.14.13.38)
- Imidazole-4-acetaldehyde + NAD+ + H2O <=> Imidazole-4-acetate + NADH + H+ (R04065, EC 1.2.1.3)
- Imidazole-4-acetate + Oxygen + NADH + H+ <=> 4-Imidazolone-5-acetate + NAD+ + H2O (R04066, EC 1.14.13.5)
- ATP + Imidazole-4-acetate + 5-Phospho-alpha-D-ribose 1-diphosphate + H2O <=> ADP + Orthophosphate + 1-(5-Phosphoribosyl)imidazole-4-acetate + Diphosphate (R04068, EC 6.3.4.8)
- N5-Acyl-L-ornithine ester + H2O <=> N5-Acyl-L-ornithine + Alcohol (R04070, EC 3.1.1.48)
- 3,4-Dihydroxyphenylacetaldehyde + Dopamine <=> (S)-Norlaudanosoline + H2O (R04084, EC 3.5.99.14)
- 1-Methylnicotinamide + Oxygen + H2O <=> N1-Methyl-4-pyridone-5-carboxamide + Hydrogen peroxide + H+ (R04085, EC 1.2.3.1)
- S-(2-Hydroxyacyl)glutathione + H2O <=> Glutathione + 2-Hydroxy carboxylate (R04090, EC 3.1.2.6)
- Indole-3-acetaldehyde oxime <=> 3-Indoleacetonitrile + H2O (R04093, EC 4.8.1.3)
- Glucobrassicin + H2O <=> 3-Indoleacetonitrile + D-Glucose + Sulfate + Sulfur (R04094, EC 3.2.1.147)
- 4-Chlorobenzoyl-CoA + H2O <=> 4-Hydroxybenzoyl-CoA + Cl- + H+ (R04101, EC 3.8.1.7)
- (+)-Bornane-2,5-dione + Reduced FMN + Oxygen <=> 5-Oxo-1,2-campholide + FMN + H2O (R04102, EC 1.14.14.108)
- Penicillin G + H2O <=> 6-Aminopenicillanate + Phenylacetic acid (R04103, EC 3.5.1.11)
- N-Acetylmuramoyl-Ala + H2O <=> N-Acetylmuramate + L-Alanine (R04112, EC 3.5.1.28)
- N-Benzoyl-D-arginine-4-nitroanilide + H2O <=> N-Benzoyl-D-arginine + 4-Nitroaniline (R04113, EC 3.5.1.72)
- Oligoglycosylglucosylceramide + H2O <=> Oligoglycosylglucose + N-Acylsphingosine (R04118, EC 3.2.1.123)
- Phorbol 12,13-dibutanoate + H2O <=> Phorbol 13-butanoate + Butanoic acid (R04119, EC 3.1.1.51)
- Peptide-L-methionine + Thioredoxin disulfide + H2O <=> Peptide-L-methionine (S)-S-oxide + Thioredoxin (R04120, EC 1.8.4.11)
- [Reduced NADPH---hemoprotein reductase] + Fatty acid + Oxygen <=> alpha-Hydroxy fatty acid + [Oxidized NADPH---hemoprotein reductase] + H2O (R04121, EC 1.14.14.1)
- [Reduced NADPH---hemoprotein reductase] + Alkane + Oxygen <=> [Oxidized NADPH---hemoprotein reductase] + ROH + H2O (R04122, EC 1.14.14.1)
- 2,6-Dihydroxypyridine + Oxygen + NADH + H+ <=> 2,3,6-Trihydroxypyridine + NAD+ + H2O (R04130, EC 1.14.13.10)
- 2-Oxohept-3-enedioate + H2O <=> 4-Hydroxy-2-oxo-heptanedioate (R04131, EC 4.2.1.-)
- 2-Oxohept-3-enedioate + H2O <=> 2,4-Dihydroxyhept-2-enedioate (R04132, EC 4.2.1.-)
- 3-Hydroxyisovaleryl-CoA <=> 3-Methylcrotonyl-CoA + H2O (R04137, EC 4.2.1.17)
- 4-Chlorophenylacetonitrile + 2 H2O <=> 4-Chlorophenylacetate + Ammonia (R04140, EC 3.5.5.5)
- 4-Methylumbelliferyl acetate + H2O <=> 4-Methylumbelliferone + Acetate (R04141, EC 3.1.1.56)
- 5-Acetamidopentanoate + NADH + H+ + CO2 <=> 6-Acetamido-2-oxohexanoate + NAD+ + H2O (R04142, EC 1.2.4.-)
- N-Acetyl-D-galactosaminoglycan + H2O <=> D-Galactosaminoglycan + Acetate (R04146, EC 3.1.1.58)
- Glycoprotein phosphatidylinositol + H2O <=> Phosphatidate + Glycoprotein inositol (R04149, EC 3.1.4.50)
- [Glycogen-synthase D] + H2O <=> [Glycogen-synthase I] + Orthophosphate (R04156, EC 3.1.3.42)
- 2-Acyl-1-alkyl-sn-glycero-3-phosphate + H2O <=> 1-Alkyl-2-acylglycerol + Orthophosphate (R04162, EC 3.1.3.4)
- 16alpha-Hydroxyprogesterone <=> 16-Dehydroprogesterone + H2O (R04166, EC 4.2.1.98)
- 2-Carboxy-D-arabinitol 1-phosphate + H2O <=> 2-Carboxy-D-arabinitol + Orthophosphate (R04167, EC 3.1.3.63)
- (S)-3-Hydroxydodecanoyl-CoA <=> 2-trans-Dodecenoyl-CoA + H2O (R04170, EC 4.2.1.17, 4.2.1.74)
- 6-Acetamido-2-oxohexanoate + H2O <=> Acetate + 6-Amino-2-oxohexanoate (R04174, EC 3.5.1.17)
- 6-Amino-2-oxohexanoate <=> Delta1-Piperideine-2-carboxylate + H2O (R04175)
- 2-Hydroxyethylenedicarboxylate <=> Acetylenedicarboxylate + H2O (R04177, EC 4.1.1.78)
- 6-(D-Glucose-1-phospho)-D-mannosylglycoprotein + H2O <=> D-Glucose 1-phosphate + D-Mannosylglycoprotein (R04180, EC 3.1.4.51)
- Globoside + N-Acetyl-D-galactosamine <=> N-Acetyl-D-galactosaminyl-N-acetyl-D-galactosaminyl-1,3-D-galactosyl-1,4-D-galactosyl-1,4-D-glucosylceramide + H2O (R04183, EC 3.2.1.49)
- alpha-D-Galactosyl-(1->4)-beta-D-galactosyl-(1->4)-beta-D-glucosyl-(1<->1)-ceramide + N-Acetyl-D-galactosamine <=> Globoside + H2O (R04184, EC 3.2.1.52)
- N2-Succinyl-L-arginine + 2 H2O <=> N2-Succinyl-L-ornithine + CO2 + 2 Ammonia (R04189, EC 3.5.3.23)
- alpha-Amino acid ester + H2O <=> alpha-Amino acid + Alcohol (R04191, EC 3.1.1.43)
- 2,3,4,5-Tetrahydrodipicolinate + NAD+ + H2O <=> (2S,4S)-4-Hydroxy-2,3,4,5-tetrahydrodipicolinate + NADH + H+ (R04198, EC 1.17.1.8)
- 2,3,4,5-Tetrahydrodipicolinate + NADP+ + H2O <=> (2S,4S)-4-Hydroxy-2,3,4,5-tetrahydrodipicolinate + NADPH + H+ (R04199, EC 1.17.1.8)
- (2R,4S)-2,4-Diaminopentanoate + H2O + NAD+ <=> 2-Amino-4-oxopentanoic acid + Ammonia + NADH + H+ (R04200, EC 1.4.1.12, 1.4.1.26)
- (2R,4S)-2,4-Diaminopentanoate + NADP+ + H2O <=> 2-Amino-4-oxopentanoic acid + NADPH + Ammonia + H+ (R04201, EC 1.4.1.12)
- Bis(2-ethylhexyl)phthalate + H2O <=> Mono-(2-ethylhexyl)phthalate + 2-Ethylhexan-1-ol (R04202, EC 3.1.1.60)
- (2S,3S)-3-Hydroxy-2-methylbutanoyl-CoA <=> 2-Methylbut-2-enoyl-CoA + H2O (R04204, EC 4.2.1.17)
- 3-Phospho-D-erythronate <=> Phosphoenol-4-deoxy-3-tetrulosonate + H2O (R04206, EC 4.2.1.11)
- L-Asparaginyl-tRNA(Asn) + L-Glutamate + Orthophosphate + ADP <=> L-Aspartyl-tRNA(Asn) + L-Glutamine + ATP + H2O (R04212, EC 6.3.5.6)
- N-Formimino-L-aspartate <=> 4-Imidazolone-5-acetate + H2O (R04214, EC 3.5.2.-)
- gamma-Oxalocrotonate + H2O <=> 4-Hydroxy-2-oxopentanoate + CO2 (R04223, EC 4.1.1.-)
- 2-Methylprop-2-enoyl-CoA + H2O <=> (S)-3-Hydroxyisobutyryl-CoA (R04224, EC 4.2.1.17)
- 4-Nitroquinoline N-oxide + 2 NADH + 2 H+ <=> 4-Hydroxyaminoquinoline N-oxide + 2 NAD+ + H2O (R04228, EC 1.7.1.9)
- 4-Nitroquinoline N-oxide + 2 NADPH + 2 H+ <=> 4-Hydroxyaminoquinoline N-oxide + 2 NADP+ + H2O (R04229, EC 1.7.1.9)
- N-Substituted aminoacyl-tRNA + H2O <=> N-Substituted amino acid + tRNA (R04238, EC 3.1.1.29)
- Protein lysine + H2O + Oxygen <=> [Protein]-(S)-2-amino-6-oxohexanoate + Ammonia + Hydrogen peroxide (R04239, EC 1.4.3.13)
- THF-polyglutamate + (n-1) H2O <=> Tetrahydrofolate + (n-1) L-Glutamate (R04242, EC 3.4.19.9)
- Phosphonoacetaldehyde + NAD+ + H2O <=> Phosphonoacetate + NADH + H+ (R04251, EC 1.2.1.-)
- Leukotriene E4 + Oxygen + NADPH + H+ <=> 20-Hydroxyleukotriene E4 + NADP+ + H2O (R04256, EC 1.14.13.34)
- N-Formyl-L-methionylaminoacyl-tRNA + H2O <=> Formate + L-Methionylaminoacyl-tRNA (R04268, EC 3.5.1.88)
- Methyl-2-alpha-L-fucopyranosyl-beta-D-galactoside + H2O <=> L-Fucose + Methyl beta-D-galactoside (R04270, EC 3.2.1.63)
- Dolichyl diphosphooligosaccharide + H2O <=> Oligosaccharide phosphate + Dolichyl phosphate (R04272, EC 3.6.1.44)
- cis-3,4-Leucopelargonidin + 2-Oxoglutarate + Oxygen <=> Pelargonidin + Succinate + CO2 + 2 H2O (R04276, EC 1.14.20.4)
- 2-Pyrone-4,6-dicarboxylate + H2O <=> (1E)-4-Oxobut-1-ene-1,2,4-tricarboxylate (R04277, EC 3.1.1.57)
- 4-Imidazolone-5-propanoate + H2O <=> Formylisoglutamine (R04282)
- 4-Imidazolone-5-propanoate + H2O <=> 4-Oxoglutaramate + Formate + Ammonia (R04283)
- Quinolinate + 2 H2O + Orthophosphate <=> Iminoaspartate + Glycerone phosphate (R04292, EC 2.5.1.72)
- Quinolinate + H2O <=> 2-Amino-3-carboxymuconate semialdehyde (R04293)
- 2'-Deoxyribonucleoside diphosphate + Thioredoxin disulfide + H2O <=> Ribonucleoside diphosphate + Thioredoxin (R04294, EC 1.17.4.1)
- Dopamine + H2O + Oxygen <=> 3,4-Dihydroxyphenylacetaldehyde + Ammonia + Hydrogen peroxide (R04300, EC 1.4.3.21, 1.4.3.4)
- para-(Dimethylamino)azobenzene + NADP+ + H2O <=> 4-(Dimethylamino)phenylazoxybenzene + NADPH + H+ (R04303, EC 1.7.1.11)
- 4-Hydroxyphenylacetaldehyde + Dopamine <=> (S)-Norcoclaurine + H2O (R04305, EC 3.5.99.14)
- (Z)-4-Hydroxyphenylacetaldoxime <=> 4-Hydroxyphenylacetonitrile + H2O (R04306, EC 1.14.14.37)
- N6,N6,N6-Trimethyl-L-lysine + 2 Protein <=> Protein N6,N6,N6-trimethyl-L-lysine + 2 H2O (R04313, EC 3.4.-.-)
- Deoxynucleoside triphosphate + Thioredoxin disulfide + H2O <=> Ribonucleoside triphosphate + Thioredoxin (R04315, EC 1.17.4.2)
- S-Methyl-3-phospho-1-thio-D-glycerate + H2O <=> S-Methyl-1-thio-D-glycerate + Orthophosphate (R04317, EC 3.1.3.14)
- Penicillin G + H2O <=> Benzylpenicilloic acid (R04318, EC 3.5.2.6)
- Pectate + H2O <=> Pectate + D-Galacturonate (R04320, EC 3.2.1.67)
- 5'-Phosphoribosylglycinamide + 5,10-Methenyltetrahydrofolate + H2O <=> 5'-Phosphoribosyl-N-formylglycinamide + Tetrahydrofolate (R04326, EC 2.1.2.2)
- Lathosterol + CO2 + 4 H2O + 3 NADP+ <=> Methostenol + 3 Oxygen + 3 NADPH + 3 H+ (R04328, EC 1.1.1.170, 1.1.1.270)
- L-2-Amino-6-oxoheptanedioate <=> 2,3,4,5-Tetrahydrodipicolinate + H2O (R04336)
- alpha-N-Peptidyl-L-glutamine + H2O <=> alpha-N-Peptidyl-L-glutamate + Ammonia (R04341, EC 3.5.1.43)
- p-Coumaroyl quinic acid + [Reduced NADPH---hemoprotein reductase] + Oxygen <=> Chlorogenate + [Oxidized NADPH---hemoprotein reductase] + H2O (R04342, EC 1.14.14.96)
- Bromoxynil + 2 H2O <=> 3,5-Dibromo-4-hydroxybenzoate + Ammonia (R04349, EC 3.5.5.6)
- L-Mimosine + H2O <=> 3-Hydroxy-4H-pyrid-4-one + Pyruvate + Ammonia (R04350, EC 4.3.3.8)
- 1-Alkyl-sn-glycero-3-phosphoethanolamine + H2O <=> 1-Alkyl-sn-glycero-3-phosphate + Ethanolamine (R04362, EC 3.1.4.39)
- 2,3,4,5-Tetrahydrodipicolinate + Acetyl-CoA + H2O <=> N-Acetyl-L-2-amino-6-oxopimelate + CoA (R04364, EC 2.3.1.89, 2.3.1.-)
- Succinyl-CoA + 2,3,4,5-Tetrahydrodipicolinate + H2O <=> CoA + N-Succinyl-2-L-amino-6-oxoheptanedioate (R04365, EC 2.3.1.117)
- Linalool + [Reduced NADPH---hemoprotein reductase] + Oxygen <=> (6E)-8-Hydroxylinalool + [Oxidized NADPH---hemoprotein reductase] + H2O (R04366, EC 1.14.14.84)
- 7-Methylguanosine 5'-triphospho-5'-oligonucleotide + H2O <=> 7-Methylguanosine 5'-phosphate + Oligonucleotide 5'-diphosphate (R04368, EC 3.6.1.59)
- Homoisocitrate <=> (Z)-But-1-ene-1,2,4-tricarboxylate + H2O (R04371, EC 4.2.1.114, 4.2.1.36)
- D-myo-Inositol 3,4-bisphosphate + H2O <=> 1D-myo-Inositol 3-phosphate + Orthophosphate (R04372, EC 3.1.3.66)
- Glycoprotein N-acetyl-D-glucosaminyl-phospho-D-mannose + H2O <=> N-Acetyl-D-glucosamine + Glycoprotein phospho-D-mannose (R04373, EC 3.1.4.45)
- trans-3-Hydroxy-L-proline <=> 1-Pyrroline-2-carboxylate + H2O (R04374, EC 4.2.1.77)
- Methanol + Co(I) corrinoid protein <=> Methyl-Co(III) corrinoid protein + H2O (R04384, EC 2.1.1.90)
- Pregna-4,9(11)-diene-3,20-dione + Reduced acceptor + Oxygen <=> 9,11alpha-Epoxypregn-4-ene-3,20-dione + Acceptor + H2O (R04392, EC 1.14.99.24)
- 2-(Hydroxymethyl)-3-(acetamidomethylene)succinate + 2 H2O <=> Acetate + 2-(Hydroxymethyl)-4-oxobutanoate + Ammonia + CO2 (R04397, EC 3.5.1.66)
- 4-Carboxy-4-hydroxy-2-oxoadipate <=> (1E,3E)-4-Hydroxybuta-1,3-diene-1,2,4-tricarboxylate + H2O (R04399, EC 4.2.1.-)
- Isocorypalmine + [Reduced NADPH---hemoprotein reductase] + Oxygen <=> (S)-Canadine + [Oxidized NADPH---hemoprotein reductase] + 2 H2O (R04400, EC 1.14.19.68)
- 1-Phosphatidyl-D-myo-inositol 4,5-bisphosphate + H2O <=> 1-Phosphatidyl-1D-myo-inositol 4-phosphate + Orthophosphate (R04404, EC 3.1.3.36)
- (3R)-3-Hydroxydecanoyl-[acyl-carrier protein] <=> cis-Dec-3-enoyl-[acp] + H2O (R04416)
- 2-Hydroxy-5-carboxymethylmuconate semialdehyde + NAD+ + H2O <=> 5-Carboxymethyl-2-hydroxymuconate + NADH + H+ (R04418, EC 1.1.1.312, 1.2.1.60)
- 2-Hydroxy-5-carboxymethylmuconate semialdehyde + NADP+ + H2O <=> 5-Carboxymethyl-2-hydroxymuconate + NADPH + H+ (R04419, EC 1.1.1.312)
- 2-Methylcitrate <=> (Z)-But-2-ene-1,2,3-tricarboxylate + H2O (R04424, EC 4.2.1.79)
- (2S,3R)-3-Hydroxybutane-1,2,3-tricarboxylate <=> (Z)-But-2-ene-1,2,3-tricarboxylate + H2O (R04425, EC 4.2.1.99)
- (3R)-3-Hydroxybutanoyl-[acyl-carrier protein] <=> But-2-enoyl-[acyl-carrier protein] + H2O (R04428, EC 2.3.1.85, 2.3.1.86)
- N-Acetylneuraminate 9-phosphate + Orthophosphate <=> N-Acetyl-D-mannosamine 6-phosphate + Phosphoenolpyruvate + H2O (R04435, EC 2.5.1.56, 2.5.1.57)
- [eIF5A-precursor]-deoxyhypusine + Reduced acceptor + Oxygen <=> Protein N6-[(R)-4-amino-2-hydroxybutyl]-L-lysine + Acceptor + H2O (R04437, EC 1.14.99.29)
- (R)-2,3-Dihydroxy-3-methylbutanoate <=> 3-Methyl-2-oxobutanoic acid + H2O (R04441, EC 4.2.1.9)
- L-1-Pyrroline-3-hydroxy-5-carboxylate + H2O <=> L-4-Hydroxyglutamate semialdehyde (R04443)
- L-1-Pyrroline-3-hydroxy-5-carboxylate + NAD+ + 2 H2O <=> L-erythro-4-Hydroxyglutamate + NADH + H+ (R04444, EC 1.2.1.88)
- L-1-Pyrroline-3-hydroxy-5-carboxylate + NADP+ + 2 H2O <=> L-erythro-4-Hydroxyglutamate + NADPH + H+ (R04445, EC 1.2.1.88)
- 1-Pyrroline-4-hydroxy-2-carboxylate + H2O <=> 2-Oxo-4-hydroxy-5-aminovalerate (R04446)
- 1-Pyrroline-4-hydroxy-2-carboxylate <=> Pyrrole-2-carboxylate + H2O (R04447)
- Acetyl-[citrate (pro-3S)-lyase] + H2O <=> Holo-[citrate (pro-3S)-lyase] + Acetate (R04450, EC 3.1.2.16)
- 2-Acetyl-1-alkyl-sn-glycero-3-phosphocholine + H2O <=> 1-Organyl-2-lyso-sn-glycero-3-phosphocholine + Acetate (R04452, EC 3.1.1.47)
- 4-Carboxy-2-hydroxymuconate semialdehyde + NADP+ + H2O <=> (1E,3E)-4-Hydroxybuta-1,3-diene-1,2,4-tricarboxylate + NADPH + H+ (R04453)
- 5-Amino-6-(1-D-ribitylamino)uracil + L-3,4-Dihydroxybutan-2-one 4-phosphate <=> 6,7-Dimethyl-8-(D-ribityl)lumazine + 2 H2O + Orthophosphate (R04457, EC 2.5.1.78)
- N-Hydroxy-L-tyrosine + Oxygen + [Reduced NADPH---hemoprotein reductase] <=> N,N-Dihydroxy-L-tyrosine + [Oxidized NADPH---hemoprotein reductase] + H2O (R04460, EC 1.14.14.36)
- 1,2-Bis(3,4-dimethoxyphenyl)propane-1,3-diol + Hydrogen peroxide <=> Veratraldehyde + 1-(3,4-Dimethoxyphenyl)ethane-1,2-diol + H2O (R04461, EC 1.11.1.14)
- ATP + 5'-Phosphoribosyl-N-formylglycinamide + L-Glutamine + H2O <=> ADP + Orthophosphate + 2-(Formamido)-N1-(5'-phosphoribosyl)acetamidine + L-Glutamate (R04463, EC 6.3.5.3)
- Digalactosyl-diacylglycerol + H2O <=> 1,2-Diacyl-3-beta-D-galactosyl-sn-glycerol + D-Galactose (R04470, EC 3.2.1.22)
- 3-beta-D-Galactosyl-sn-glycerol + 2 Fatty acid <=> 1,2-Diacyl-3-beta-D-galactosyl-sn-glycerol + 2 H2O (R04471, EC 3.1.1.26)
- 4-Carboxy-4-hydroxy-2-oxoadipate <=> (1E)-4-Oxobut-1-ene-1,2,4-tricarboxylate + H2O (R04478, EC 4.2.1.83)
- 1-(5-Phosphoribosyl)imidazole-4-acetate + H2O <=> (1-Ribosylimidazole)-4-acetate + Orthophosphate (R04479)
- Glycodeoxycholate + H2O <=> Deoxycholic acid + Glycine (R04486, EC 3.5.1.24)
- Taurodeoxycholate + H2O <=> Deoxycholic acid + Taurine (R04487, EC 3.5.1.24)
- 4-Carboxy-2-hydroxymuconate semialdehyde + H2O <=> 4-Methylene-2-oxoglutarate + Formate (R04488, EC 3.7.1.-)
